Receptor: Kremen2
Organism: Mus musculus
Protein name: Kremen protein 2

Ligands in cell-cell communication lists:
Dkk1 (Dickkopf-related protein 1): listed by Baccin 2020, Cain 2020, CellTalkDB, ConnectomeDB2025, LIANA mouse consensus, NicheNet v1, OmniPath ligrecextra, Skelly 2018; stimulation; secreted ligand; curators' verdict: not expressed; PMID 12050670, 16307379, 12527209, 23331499, 18786602, 19101658
Dkk2 (Dickkopf-related protein 2): listed by Baccin 2020, Cain 2020, ConnectomeDB2025, LIANA mouse consensus, OmniPath ligrecextra, Skelly 2018; secreted ligand; curators' verdict: not expressed; PMID 12527209
Dkk4 (Dickkopf-related protein 4): listed by ConnectomeDB2025, LIANA mouse consensus; inferred from the human pair; PMID 12527209
Dkk3 (Dickkopf-related protein 3): listed by ConnectomeDB2025; PMID 20370576